6-Oxocampestanol (cpd14525) in ModelSEED biochemistry

formula C28H48O2, charge 0, mass 416.0; SMILES CC(C)[C@H](C)CC[C@@H](C)[C@H]1CC[C@H]2[C@@H]3CC(=O)[C@H]4C[C@@H](O)CC[C@]4(C)[C@H]3CC[C@]12C; InChIKey NBJZGNFIZZWBOJ-JSHJXQBASA-N

Synonyms: (24R)-3beta-hydroxy-5alpha-ergostan-6-one; 6-oxo-5alpha-campestan-3beta-ol; oxocampestanol

KEGG C15789; MetaCyc CPD-713; ChEBI 20747

Formed in:
- 6alpha-Hydroxycampestanol => 2 H+ + 6-Oxocampestanol (rxn07300)
- 6alpha-Hydroxycampestanol + Acceptor <=> 6-Oxocampestanol + Donor-H2 (rxn44301)
Consumed in:
- NADPH + O2 + H+ + 6-Oxocampestanol => H2O + NADP + Cathasterone (rxn07274, EC 1.14.13.-)
- NADPH + O2 + 6-Oxocampestanol => NADP + Cathasterone (rxn30885)
- O2 + 6-Oxocampestanol + Reduced flavin <=> H2O + H+ + Flavin + Cathasterone (rxn42484)
- O2 + 6-Oxocampestanol + reduced [NADPH--hemoprotein reductase] <=> H2O + H+ + Cathasterone + oxidized [NADPH--hemoprotein reductase] (rxn56831)